H2S acts as a node in plant sulfur metabolism
Hydrogen sulfide (H2S) signaling in plant development and stress responses. Hai Liu, et al. 2021 Mar 1 :1-32. PMC7917380, F1

H2S acts as a node in plant sulfur metabolism. The transport of sulfate from roots is the main way for plants to absorb S elements, which are then transported to all parts of the plant through the xylem vessels. Part of the sulfate entering the cells will be stored in vacuoles, and the other part will enter the assimilation pathway in the chloroplast. After being activated to APS, sulfate is further reduced to sulfite via APS reductase with GSH as the reducing molecule. Then, through a six-electron reaction with reduced ferredoxin, sulfite is reduced to sulfide under the catalysis by SiR. The produced sulfide is a substrate for the synthesis of cysteine. Together with OAS, cysteine is synthesized under the catalysis of OAS-TL enzyme. Cysteine can be degraded to generate H2S by CDes. Another mode for obtaining S elements is from the atmosphere. H2S, COS and SO2 are captured by plants through the stomata. COS can be hydrolyzed to produce H2S under the action of CA, while SO2 can be hydrolyzed into sulfite and enter the assimilation pathway. The two absorption pathways interact and restrain each other

Possible Mus musculus genes, matched automatically to the figure's text: hs, H2-S, Si-r
